Candidate Homo sapiens genes, from OCR of the figure and alias matching: XBP1, EIF2A, ATF4, ATF6
Candidate Mus musculus genes, from OCR of the figure and alias matching: Xbp1, Eif2a, Atf4, Atf6

Caption: Endoplasmic reticulum stress (ERS) promotes vascular calcification (VC) by inducing the osteogenic differentiation and apoptosis of vascular endothelial cells (VECs). In response to ERS, inositol-requiring enzyme 1 (IRE1) can aggravate EndMT through the IRE1α-XBP1 axis, promote osteoblastic differentiation via the nuclear factor kappa B (NF-κB) signaling pathway and the IRE1α-XBP1 axis, and induce apoptosis via the IRE1α-ASK-JNK pathway. PKR-like ER kinase (PERK) promotes apoptosis via the PERK-eIF2α-ATF4 signaling pathway. High expression of active ATF6 may exacerbate VEC apoptosis through the mitochondrial apoptotic pathway. Figures were created using BioRender.com.
Paper: Endoplasmic Reticulum Stress and Pathogenesis of Vascular Calcification. Zhenqi Rao, et al. Front Cardiovasc Med. 2022;9:918056. PMC9243238, F3
Pathway figure: Endoplasmic Reticulum Stress and Pathogenesis of Vascular Calcification
